UDP-N-acetyl-alpha-D-glucosamine biosynthesis in Azorhizobium caulinodans (strain ATCC 43989 / DSM 5975 / JCM 20966 / LMG 6465 / NBRC 14845 / NCIMB 13405 / ORS 571)

Class: Nucleotide-sugar biosynthesis

Sub-pathway: N-acetyl-alpha-D-glucosamine 1-phosphate from alpha-D-glucosamine 6-phosphate (route II)
Step 2 of 2: Bifunctional protein GlmU, gene glmU (AZC_1718), UniProt A8I4D4, EC 2.7.7.23, 2.3.1.157
  alpha-D-glucosamine 1-phosphate + acetyl-CoA = N-acetyl-alpha-D-glucosamine 1-phosphate + CoA + H(+) [RHEA:13725]
  N-acetyl-alpha-D-glucosamine 1-phosphate + UTP + H(+) = UDP-N-acetyl-alpha-D-glucosamine + diphosphate [RHEA:13509]
  Cofactors: Mg(2+)
  Location: Cytoplasm
  Function: Catalyzes the last two sequential reactions in the de novo biosynthetic pathway for UDP-N-acetylglucosamine (UDP-GlcNAc). The C-terminal domain catalyzes the transfer of acetyl group from acetyl coenzyme A to glucosamine-1-phosphate (GlcN-1-P) to produce N-acetylglucosamine-1-phosphate (GlcNAc-1-P), which is converted into UDP-GlcNAc by the transfer of uridine 5-monophosphate (from uridine 5-triphosphate), a reaction catalyzed by the N-terminal domain.
  Evidence for the pathway: by sequence model

Sub-pathway: UDP-N-acetyl-alpha-D-glucosamine from N-acetyl-alpha-D-glucosamine 1-phosphate
Step 1 of 1: Bifunctional protein GlmU, gene glmU (AZC_1718), UniProt A8I4D4, EC 2.7.7.23, 2.3.1.157
  alpha-D-glucosamine 1-phosphate + acetyl-CoA = N-acetyl-alpha-D-glucosamine 1-phosphate + CoA + H(+) [RHEA:13725]
  N-acetyl-alpha-D-glucosamine 1-phosphate + UTP + H(+) = UDP-N-acetyl-alpha-D-glucosamine + diphosphate [RHEA:13509]
  Cofactors: Mg(2+)
  Location: Cytoplasm
  Evidence for the pathway: by sequence model
